Vegfc (MGI:MGI:109124)
GO-CAM causal activity model. Organism: Mus musculus.

Annotated activities:
- Vegfc acts causally upstream of or within negative regulation of cell population proliferation [direct assay: PMID 20415667]
- Vegfc acts causally upstream of or within positive regulation of cell population proliferation [genetic interaction, mutant phenotype: PMID 16462734, PMID 9247316]
- Vegfc acts causally upstream of or within positive regulation of neuroblast proliferation [sequence orthology: GO_REF:0000008]
- Vegfc acts causally upstream of or within positive regulation of peptidyl-tyrosine phosphorylation [direct assay: PMID 20415667]
- Vegfc acts causally upstream of or within morphogenesis of embryonic epithelium [mutant phenotype: PMID 14634646]
- Vegfc acts causally upstream of or within animal organ morphogenesis [mutant phenotype: PMID 14634646]
- Vegfc acts causally upstream of or within vascular endothelial growth factor receptor signaling pathway [genetic interaction: PMID 9247316]
- Vegfc acts causally upstream of or within positive regulation of lymphangiogenesis [direct assay: PMID 20133819]
- Vegfc acts causally upstream of or within cellular response to leukemia inhibitory factor [expression pattern: PMID 20439489]
- Vegfc acts causally upstream of or within positive regulation of cell-matrix adhesion [direct assay: PMID 20415667]
- Vegfc has protein binding; input Nucleolin [physical interaction: PMID 20415667]
- Vegfc has vascular endothelial growth factor receptor 3 binding; input Flt4 [physical interaction: PMID 9247316]
- Vegfc has vascular endothelial growth factor receptor 3 binding [physical interaction: PMID 9012504]
Other statements:
- Vegfc (located in extracellular region) [direct assay: PMID 9247316]